vps51 (ZFIN:ZDB-GENE-030131-6008)
Organism: Danio rerio
Type: Gene Ontology causal activity model

Annotated activities:
- vps51 acts causally upstream of or within regulation of phospholipase activity [mutant phenotype: PMID 20816853]
- vps51 acts causally upstream of or within Golgi organization [mutant phenotype: PMID 16581006]
- vps51 acts causally upstream of or within Golgi vesicle transport [mutant phenotype: PMID 16581006]
- vps51 acts causally upstream of or within lipid digestion [mutant phenotype: PMID 16581006]
- vps51 has small GTPase binding [physical interaction: PMID 20816853]